MIR202 (Homo sapiens): relations recorded in Comparative Toxicogenomics Database

MIR202 is affected by Resveratrol [PMID 22016468]; asbestos [PMID 21563230]; benzo[a]pyrene [PMID 27901495, 30157460]; bisphenol F [PMID 31601247]; cadmium dichloride [PMID 20145152]; fulvestrant [PMID 31601247]; progesterone [PMID 22950660]; rifampicin [PMID 24552687].